Thiol protease
Organism: Homo sapiens
Source: UniProt keyword, keyword

Members (148):
1. ALG13, ATG4A, ATG4B, ATG4C, ATG4D, ATXN3, ATXN3L, BAP1, BLMH, CAPN1, CAPN10, CAPN11, CAPN12, CAPN13, CAPN14, CAPN15, CAPN2, CAPN3, CAPN5, CAPN7, CAPN8, CAPN9, CASP1, CASP10, CASP14, CASP2, CASP3, CASP4, CASP5, CASP6, CASP7, CASP8, CASP9, CTSB, CTSC, CTSF, CTSH, CTSK, CTSL, CTSO, CTSS, CTSV, CTSW, CTSZ, CYLD, EIF3F, ESPL1, HINT1, LGMN, MINDY1
2. MINDY2, MINDY3, MINDY4, OTUB1, OTUB2, OTUD1, OTUD3, OTUD4, OTUD5, OTUD6A, OTUD6B, OTUD7A, OTUD7B, OTULIN, PGPEP1, PGPEP1L, SENP1, SENP2, SENP3, SENP5, SENP6, SENP7, SENP8, TNFAIP3, UCHL1, UCHL3, UCHL5, UFSP1, UFSP2, USP1, USP10, USP11, USP12, USP13, USP14, USP15, USP16, USP17L1, USP17L10, USP17L11, USP17L12, USP17L13, USP17L15, USP17L17, USP17L18, USP17L19, USP17L2, USP17L20, USP17L21, USP17L22
3. USP17L24, USP17L3, USP17L5, USP17L6P, USP18, USP19, USP2, USP20, USP21, USP22, USP24, USP25, USP26, USP27X, USP28, USP29, USP3, USP30, USP31, USP32, USP33, USP34, USP35, USP36, USP37, USP38, USP4, USP40, USP42, USP43, USP44, USP45, USP46, USP47, USP48, USP49, USP5, USP51, USP54, USP6, USP7, USP8, USP9X, USP9Y, USPL1, VCPIP1, YOD1, ZRANB1